Organism: Homo sapiens
Source: DisGeNet, disease

Members (3):
- POLR1C, POLR1D, TCOF1

Category: Franceschetti-Klein syndrome